Signed pathway graph from Reactome. Organism: Homo sapiens.

L-Glutamine activates or gives rise to (+) L-Glutamate; H+
SLC5A8 activates or gives rise to (+) I-; Acetate
SLC17A5 activates or gives rise to (+) H+
SLC5A5 activates or gives rise to (+) Na+
UniProt:Q14916 SLC17A1 subunit 1 467 1-467 activates or gives rise to (+) phosphate
VGLUTs activates or gives rise to (+) H+
H+ activates or gives rise to (+) N-acetylneuraminic acids; L-Glutamate; H+
N-acetylneuraminic acids activates or gives rise to (+) N-acetylneuraminic acids; H+
Acetate activates or gives rise to (+) Na+
I- activates or gives rise to (+) I-; Na+
Na+ activates or gives rise to (+) Acetate; I-; Na+; phosphate
phosphate activates or gives rise to (+) Na+

Genes (4): SLC17A1, SLC17A5, SLC5A5, SLC5A8

Pathway: Organic anion transporters